Complex: CTDSPL-NR3C1 complex
Species: Homo sapiens
Database: CORUM
Description: Beside the androgen receptor, CTDSP2 (SCP2) represses transcriptional activity of glucocorticoid (GR), estrogen, and progesterone receptors.
Synonyms: GR-SCP3 complex
Functions: nucleus; regulation of DNA-templated transcription; cellular response to glucocorticoid stimulus
Drugs: Using luciferase reporter gene experiments in LNCaP cells, it was shown that dexamethasone increases the activity of the CTDSPL-NR3C1 complex (PMID: 16724108). However, CTDSPL is a repressor of glucocorticoid receptor transactivation activity.
Cell line: COS-1 cells
Purification: chromatin immunoprecipitation assay
Reference: PMID 16724108

Subunits (2):
- CTDSPL (CTD small phosphatase like): CTD small phosphatase-like protein
- NR3C1 (nuclear receptor subfamily 3 group C member 1): Glucocorticoid receptor
